Dpysl2 (dihydropyrimidinase-like 2)
Mus musculus, PhosphoSitePlus regulatory sites

Protein type: Microtubule-binding; Motility/polarity/chemotaxis
UniProt: O08553

Modified sites with a known effect (5):
- K374 sumoylation: DKAVVTGkMDENQFV | domain Amidohydro_1 | function: activity, induced; sumoylation; intracellular localization | process: signaling pathway regulation | note: decreases calcium influx, CRMP2/CaV2.2 signaling pathway; CRMP-2 K374A mutant or compound 194 decreased SUMOylation NaV1.7 currents in sensory neurons across species | PMID 23510938; 23836888; 28277940; 34757807
- T509 phosphorylation: PVCEVSVtPKTVTPA | function: molecular association, regulation | protein binding: DRP1 (disrupted); RHOT2 (disrupted) | PMID 34685760
- T514 phosphorylation: SVTPKTVtPASSAKT | function: molecular association, regulation | process: neural plasticity; cell motility, induced; cytoskeletal reorganization; cell growth, altered | protein binding: DRP1 (disrupted); RHOT2 (disrupted) | PMID 20961402; 25073924; 34685760; 36293516
- S522 phosphorylation: PASSAKTsPAKQQAP | function: molecular association, regulation | process: transcription, altered | protein binding: DRP1 (disrupted); RHOT2 (disrupted) | PMID 33318403; 34685760
- T555 phosphorylation: DNIPRRTtQRIVAPP | function: protein processing | process: cell growth, inhibited; cytoskeletal reorganization; signaling pathway regulation; cell growth, altered | note: inhibits dendritic growth | PMID 19735446; 20961402; 32860158
